Pathway figure: Crosstalk between auxin and cytokinin (CK) metabolism pathways and their roles in flower development
Paper: “Bud to bloom”—hormonal coordination in floral initiation. R. Baral, et al. Plant Biol (Stuttg). 2025 Aug 25;27(7). PMC12631531, F1
Automatic matches of the figure's words to Homo sapiens gene names (unchecked): ARF3

Caption: Crosstalk between auxin and cytokinin (CK) metabolism pathways and their roles in flower development. CLAVATA(CLV3)‐WUSCHEL(WUS) acts as a central hub to determine fate of the SHOOT APICAL MERISTEM (SAM) acquisition. The central regulator (CLV3‐WUS) is directly activated through primary CK signalling components such as type‐B ARABIDOPSIS RESPONSE REGULATORS (ARRs) and/or via AGAMOUS (AG)‐dependent manner. AG induces expression of carpel development TFs such as CRABS CLAW (CRC), SHATTERPROOF2 (SHP2) and SPATULA (SPT) to regulate floral organogenesis in a CK‐dependent manner. Furthermore, AG activates boundary gene SUPERMAN (SUP) that interacts with a Polycomb group (PcG) component; CURLY LEAF (CLF) and represses the auxin biosynthesis genes YUCCA1 and 4 (YUC1/4), thus supporting interaction of auxin and CK signalling pathways in regulation of floral organogenesis. Likewise, CRC, a direct target of AG, supresses the expression of TORNADDO2 (TRN2), which controls auxin homeostasis to reduce floral meristem activity for subsequent gynoecium development. The central TF MONOPTEROS (MP) of the auxin response pathway directly activates AINTEGUMENTA‐LIKE/PLETHORA (AIL/PLT) to promote the flower primordia identity gene APELATA3 (AP3) along with APETALA1, the TF that directly activates PIN‐FORMED (PINs) to regulate SAM homeostasis. Additionally, MP activates floral organ identity gene LEAFY (LFY) to regulate floral organogenesis. Furthermore, in non‐canonical auxin response pathway, ETTIN, also known as AUXIN RESPONSE FACTOR3 (ARF3), suppresses expression of SHOOT MERISTMLESS (STM) to enable floral meristem fate acquisition. Additionally, ETTIN represses the expression of CK biosynthetic genes, such as LONELY GUY3/4/7, supporting integration of CK and auxin in SAM homeostasis. Activation is indicated with a ‘sharp arrow’ (→), while inhibition is indicated with a ‘blunt arrow’ (┴). Broken lines indicate indirect manipulation of a process or unknown mechanism. Images were created with BioRender.com
